MNXR203299: reaction in the MetaNetX namespace

Reaction: reduced [NADPH--hemoprotein reductase] (MNXM1090405) + hancockiamide B (MNXM1403190) + O2 (MNXM735438) = oxidized [NADPH--hemoprotein reductase] (MNXM1090406) + hancockiamide C (MNXM1403195) + 2 H2O (WATER)
Not balanced or not checked.

The same reaction in each source database:
- Rhea 81127: hancockiamide B + reduced [NADPH--hemoprotein reductase] + O2 = hancockiamide C + oxidized [NADPH--hemoprotein reductase] + 2 H2O + H(+)
